PUR regulon
Shewanella halifaxensis HAW-EB4, RegPrecise 3

Biological process: Purine metabolism
Regulator family: [Other]
Regulog: PUR - Shewanellaceae
Regulator type: Transcription factor
Size: 8 genes in 4 operons
Method: comparative genomics reconstruction; positions are relative to the first gene's start codon

Regulated operons:
- gcvT-gcvH-gcvP. Site: TATAATTTCGCCGCATTTTA at -144 (score 5.6). Genes: gcvT (Shal_3375): Aminomethyltransferase (glycine cleavage system T protein) (EC 2.1.2.10); gcvH (Shal_3374): Glycine cleavage system H protein; gcvP (Shal_3373): Glycine dehydrogenase [decarboxylating] (glycine cleavage system P protein) (EC 1.4.4.2).
- guaB-guaA. Site: TATAATCTCGCCGCAATATT at -56 (score 4.3). Genes: guaB (Shal_1376): Inosine-5'-monophosphate dehydrogenase (EC 1.1.1.205); guaA (Shal_1377): GMP synthase [glutamine-hydrolyzing] (EC 6.3.5.2).
- purM-purN. Site: TAGAATGACGCCGCATAAAA at -59 (score 5.4). Genes: purM (Shal_1680): Phosphoribosylformylglycinamidine cyclo-ligase (EC 6.3.3.1); purN (Shal_1679): Phosphoribosylglycinamide formyltransferase (EC 2.1.2.2).
- tsx. Site: TAAAATGCGGCACCATAAAA at -81 (score 5.3). Genes: tsx (Shal_3137): nucleoside-specific channel-forming protein, Tsx.
